sc5d (ZFIN:ZDB-GENE-040912-56)
GO-CAM causal activity model. Organism: Danio rerio.

Annotated activities:
- sc5d acts causally upstream of or within response to yeast [PMID 23947337]